BMP2 signaling pathway(through Smad) ( TGF-beta_BMP Diagram(MolecularVariation) )

Organism: Homo sapiens
Source: INOH (Pathway Commons 12) MI0016645

PMID: 10232991, 10775259, 14687659

Steps, following the curated links (steps without a link are placed after those that make their inputs):

1. Binding
Reaction: BMPR2 [integral component of plasma membrane] + BMP2 [extracellular] -> BMP2:BMPR2 [plasma membrane]
Where:
  BMPR2 (as a complex) = complex of BMPR2, BMPR2
  BMPR2: any of BMPR2
  BMP2 (as a complex) = complex of BMP2, BMP2
  BMP2: any of BMP2
  BMP2:BMPR2 = complex of BMP2, BMPR2
PMID: 16123801
Followed by: step 2

2. Binding
Reaction: BMP2:BMPR2 [plasma membrane] + BMPR1 [integral component of plasma membrane] -> BMP2:BMP receptor complex [plasma membrane]
Where:
  BMPR1 (as a complex) = complex of BMPR1, BMPR1
  BMPR1: any of BMPR1B, BMPR1A
  BMP2:BMP receptor complex = complex of BMP receptor complex {form 2}, BMP2
  BMP receptor complex {form 2} = complex of BMPR2, BMPR1
PMID: 16123801
Followed by: step 3

3. Phosphorylation
Reaction: BMPR1 -> BMPR1_p
Takes place in: integral component of plasma membrane
Catalysed by: BMPR2
Where:
  BMPR1_p = complex of BMPR1_p {phosphorylated}, BMPR1_p {phosphorylated}
PMID: 16762360, 14687659
Followed by: step 4

4. Binding
Reaction: BMP receptor complex {form 1} [integral component of plasma membrane] + Smad1 [cytosol] -> BMP receptor complex:Smad1 {form 2} [plasma membrane]
Where:
  BMP receptor complex {form 1} = complex of BMPR2, BMPR1_p
  Smad1: any of SMAD1
  BMP receptor complex:Smad1 {form 2} = complex of Smad1, BMP receptor complex {form 1}
PMID: 14687659, 16762360
Followed by: step 5

5. Phosphorylation
Reaction: Smad1 -> Smad1_p {phosphorylated}
Takes place in: extrinsic component of cytoplasmic side of plasma membrane
Catalysed by: BMPR1_p [integral component of plasma membrane]
Where:
  Smad1_p: any of SMAD1
PMID: 10232991, 14687659
Followed by: step 6

6. Dissociation
Reaction: BMP receptor complex:Smad1 {form 1} [plasma membrane] -> Smad1_p {phosphorylated} [cytosol] + BMP receptor complex {form 1} [integral component of plasma membrane]
Where:
  BMP receptor complex:Smad1 {form 1} = complex of Smad1_p {phosphorylated}, BMP receptor complex {form 1}
PMID: 14687659, 16762360
Followed by: step 7

7. Binding
Reaction: Smad1_p {phosphorylated} + Smad4 -> Smad1:Smad4
Takes place in: cytosol
Where:
  Smad4: any of SMAD4
  Smad1:Smad4 = complex of Smad4, Smad1_p {phosphorylated}
PMID: 10232991, 14687659
Followed by: step 8

8. Translocation
Reaction: Smad1:Smad4 [cytosol] -> Smad1:Smad4 [nucleus]
PMID: 10232991, 14687659
Followed by: step 11, step 9

9. Binding
Reaction: Smad1:Smad4 + p300/CBP + STAT3 homodimer -> STAT3:p300:Smad1:Smad4
Takes place in: nucleus
Where:
  p300/CBP: any of EP300, CREBBP
  STAT3 homodimer = complex of STAT3_p {phosphorylated at 705}, STAT3_p {phosphorylated at 705}
  STAT3_p: any of STAT3
  STAT3:p300:Smad1:Smad4 = complex of p300/CBP, Smad1:Smad4, STAT3 homodimer
PMID: 10232991
Followed by: step 10

10. Binding
Reaction: GFAP promoter (IGS_0000029) (DNA) [chromatin] + STAT3:p300:Smad1:Smad4 [nucleus] -> STAT3:p300:Smad1:Smad4:GFAP [nucleus]
Where:
  STAT3:p300:Smad1:Smad4:GFAP = complex of LIF and BMP2 target gene, STAT3:p300:Smad1:Smad4
  LIF and BMP2 target gene = complex of coding region of LIF and BMP2 target gene (IMR_0100839), GFAP promoter (IGS_0000029) (DNA)
PMID: 10232991

11. Binding
Reaction: Smad1:Smad4 + OAZ (ZNF423) -> Smad1_p:Smad4:OAZ
Takes place in: nucleus
Where:
  Smad1_p:Smad4:OAZ = complex of Smad1:Smad4, OAZ (ZNF423)
PMID: 10775259
Followed by: step 12

12. Binding
Reaction: Smad1_p:Smad4:OAZ [nucleus] + BMP2 target gene [chromatin] -> Smad1_p:Smad4:OAZ:BRE [nucleus]
Where:
  BMP2 target gene = complex of Vent.2 (IMR_0100839) (DNA), BRE (DNA)
  BRE (DNA): any of IGS_0000021, IGS_0000019, IGS_0000018
  Smad1_p:Smad4:OAZ:BRE = complex of Smad1_p:Smad4:OAZ, BMP2 target gene
PMID: 10775259, 14687659

13. Binding
Reaction: Smad6 + Smad1_p {phosphorylated} -> Smad1_p:Smad6
Takes place in: cytosol
Where:
  Smad6: any of SMAD6
  Smad1_p:Smad6 = complex of Smad6, Smad1_p {phosphorylated}
PMID: 14687659

14. Binding
Reaction: Smad7 [cytosol] + BMPR1_p {phosphorylated} [integral component of plasma membrane] -> BMPR1_p:Smad7 [plasma membrane]
Where:
  Smad7: any of SMAD7
  BMPR1_p:Smad7 = complex of Smad7, BMPR1_p {phosphorylated}
PMID: 11784015

15. Binding
Reaction: BMPR2 + BAMBI -> BMPR2:BAMBI
Takes place in: integral component of plasma membrane
Where:
  BAMBI: any of BAMBI
  BMPR2:BAMBI = complex of BAMBI, BMPR2
PMID: 11784015

16. Binding
Reaction: Smad6 [cytosol] + BMPR1_p {phosphorylated} [integral component of plasma membrane] -> BMPR1_p:Smad6 [plasma membrane]
Where:
  BMPR1_p:Smad6 = complex of BMPR1_p {phosphorylated}, Smad6
PMID: 11784015

Genes (18): BAMBI, BMP2, BMPR1A, BMPR1B, BMPR2, CREBBP, EP300, IGS_0000018, IGS_0000019, IGS_0000021, IGS_0000029, IMR_0100839, SMAD1, SMAD4, SMAD6, SMAD7, STAT3, ZNF423